Enzyme: 2-methylisoborneol synthase
EC 4.2.3.118
Class: Lyases > Carbon-oxygen lyases > Acting on phosphates
Systematic name: (E)-2-methylgeranyl-diphosphate diphosphate-lyase (cyclizing, 2-methylisoborneol-forming)
Also called: sco7700; 2-MIB cyclase; MIB synthase; MIBS

Reaction
- (E)-2-methylgeranyl diphosphate + H2O = 2-methylisoborneol + diphosphate

Reactions in KEGG
- (E)-2-Methylgeranyl diphosphate + H2O <=> 2-Methylisoborneol + Diphosphate (R09973)

Substrates
- (E)-2-methylgeranyl diphosphate; H2O

Products
- 2-methylisoborneol; diphosphate

Comment
- The product, 2-methylisoborneol, is a characteristc odiferous compound with a musty smell produced by soil microorganisms.

Orthologs
- 2-methylisoborneol synthase (mibs, K16218)

History
- EC 4.2.3.118 created 2012

References
- Wang CM and Cane DE. Biochemistry and molecular genetics of the biosynthesis of the earthy odorant methylisoborneol in Streptomyces coelicolor. J Am Chem Soc 130:8908-9 (2008) PMID:18563898
- Komatsu M et al. Identification and functional analysis of genes controlling biosynthesis of 2-methylisoborneol. Proc Natl Acad Sci U S A 105:7422-7 (2008) PMID:18492804
- Giglio S et al. Biosynthesis of 2-methylisoborneol in cyanobacteria. Environ Sci Technol 45:992-8 (2011) PMID:21174459
